Resistin (RETN) (Resistin, RETN, UniProt Q9HD89)

Organism: Homo sapiens

Reactions it takes part in:
Glucocorticoid receptor (NR3C1)+Cortisol complex => Lipoprotein lipase + Tumor necrosis factor + Adiponectin (ADIPOQ) + Resistin (RETN)

Function:
Hormone that seems to suppress insulin ability to stimulate glucose uptake into adipose cells (By similarity). Potentially links obesity to diabetes (By similarity). Promotes chemotaxis in myeloid cells (PubMed:15064728).